Set: ROMERO_SOM4_DN
Species: Arabidopsis thaliana
Database: PlantGSEA
Description: SOM4-down (TableS4 PubmedID:18545680)

Viruses adapt to their hosts by evading defense mechanisms and taking over cellular metabolism for their own benefit. Alterations in cell metabolism as well as side-effects of antiviral responses contribute to symptoms development and virulence. Sometimes, a virus may spill over from its usual host species into a novel one, where usually will fail to successfully infect and further transmit to new host. However, in some cases, the virus transmits and persists after fixing beneficial mutations that allow for a better exploitation of the new host. This situation would represent a case for a new emerging virus. Here we report results from an evolution experiment in which a plant virus was allowed to infect and evolve on a na?ve host. After 17 serial passages, the viral genome has accumulated only five changes, three of which were non-synonymous. An amino acid substitution in the viral VPg protein was responsible for the appearance of symptoms, whereas one substitution in the viral P3 protein the epistatically contributed to exacerbate severity. DNA microarray analyses show that the evolved and ancestral viruses affect the global patterns of host gene expression in radically different ways. A major difference is that genes involved in stress and pathogen response are not activated upon infection with the evolved virus, suggesting that selection has favored viral strategies to escape from host defenses
Authors: Liming Lai and Xijin Ge
Collection: Literature

Genes (451):
GGH2, AT4G34560, SVB, SHA1, SAUR15, LOV1, AT1G64620, HAT1, AT2G16460, VAR2, AT1G72880, scpl29, AT3G57030, UPP, AT3G09800, CYP59, AT4G16240, AT3G44620, PDIL5-3, CYP86A4, AT4G00780, EIN4, PMEAMT, ABCG21, AT3G06150,
AT2G42320, AT3G15680, AT1G61170, RbcX1, AT1G17350, AT4G18400, AT2G24390, MPK15, AT5G25640, DIR1, AT2G05260, AT4G11320, AT3G26720, AT2G16630, DHAR1, AT5G47730, ADK2, AT3G62950, AT1G15120, EXPA5, ADT5, AT5G48460, UREG, VHP2;2, DIR6,
ACD6, AT3G56230, AT5G12950, PAT1, AT1G52220, TUB8, AGP9, PGR5-LIKE A, AT4G24130, TUA2, OFP15, AT1G01390, KCS11, PUB29, SSL3, NRT1.1, AT4G14360, AT2G47485, IAA6, AT2G05920, AT1G22140, NPC6, GUT1, PERK15, AT5G59480,
GH9B7, AT1G64360, RPP1, KLCR1, AT5G50150, AT2G20515, DEAR3, AT3G05180, AT1G23750, RBL6, CESA2, GPAT4, NSI, AT2G27130, LTP2, AMY3, AT1G53050, AT5G12960, HEMD, AT1G09390, AT1G48750, ADT1, AT1G57980, BZIP34, AT2G46160,
AT1G63310, MEE31, RABA5d, AT5G06700, XTH6, AT2G43550, MAPKKK5, ABCC10, AT3G26700, AT3G49880, PMEPCRA, TUA4, AT5G48790, AT5G35732, AT3G11280, AT4G32590, NDL2, AT1G56190, AT3G06410, AT2G37585, FAD2, SOL1, RABA1b, AT1G66430, AT4G29310,
RKP, AT4G00870, AT2G21340, AT1G29520, AT5G39990, CKX4, HCF136, AT2G25870, ZFP2, AT3G24030, AT3G11420, SUC2, KAT1, AGO4, AT5G59000, AT1G32470, LHCA1, AT1G61350, RABA1f, GALS1, ZAT6, GLB1, AT3G44870, AT1G66250, GT72B1,
AT3G06035, AT1G52870, RBP-DR1, AT4G34760, AT2G38740, AT5G59790, SEP1, AT2G25420, TUB5, AT3G62110, CYP79B3, GAMMA CA2, MEK1, AT1G64150, AT1G35330, AT4G38860, WRKY11, HIPP25, AT1G63240, AT1G21830, HVA22E, AT3G17120, SRF6, HA3, AT4G13200,
AT2G32580, MS2, RABA4B, AT3G52640, PTI1-4, AT5G09995, NUDT12, AtPOT1a, AT5G66580, VHA-E3, AT1G06640, AT1G01540, CRL2, SEP4, ACR8, PRA1.B4, FIB4, SHM1, AT5G12940, UTr7, XYP1, PAP27, GLP10, AT2G38695, AT5G07580,
APK1A, ACR1, XLG3, FSD1, AT2G43030, AT3G07340, AT5G53590, ATG18B, AT2G44060, AT2G25737, AT5G39790, AT4G18340, AT-HSFB2B, NF-YC12, AT3G59320, AT5G57785, SPX1, AT4G00560, AT1G07440, AT5G15320, AT1G48610, AT3G07010, AT1G16960, SHY2, AT1G21350,
AT1G11660, URE, MCA1, NPY5, AT5G05820, RR3, AT1G80640, AT1G67900, AT3G18560, AT3G47510, AT3G30841, ARG1, AT5G01590, RK3, PD1, AT3G61820, ERF7, IAA12, AGP18, AT5G14970, CML30, AT3G01810, AT3G08030, GATL5, AT1G78210,
AT1G73020, PGIP2, AT3G52500, AT3G49220, AT1G26940, AT2G44600, AT5G57700, AT5G28150, AT1G73600, AT3G62820, AT3G52470, AT5G54660, WRNEXO, AT1G72940, CYP71B22, RAB7A, AT2G32870, PIP2;5, XIP1, AT1G03820, AT3G02510, CSLA07, TET7, AT5G46190, AT1G74530,
SAH7, AT1G48040, 3BETAHSD/D1, AT4G35320, PGI1, AT1G73655, AT5G65850, AT3G10720, DMP2, SMO2-2, MPK20, AT3G49810, AT2G43120, AT2G43530, AT3G47560, PHS1, ROC1, AT5G66420, AT5G52970, ARR7, AT1G48860, ABCG1, ERF9, AT5G45030, AT3G02250,
AT1G45688, IQD11, AT2G47440, AT2G12400, MPK9, AT2G22122, RCP1, AT1G68260, RLP51, AT5G23360, AT5G16940, AT3G13480, ATL8, AT5G45280, AT4G16060, AT3G57540, AT2G47630, GLU1, MYR1, AT1G74640, AT1G29660, CYL1, RPS15A, UCN, AIR3,
AT2G28410, AT4G04340, AT1G73630, WRKY17, AT1G67480, AT2G46930, AT3G44450, AAP6, IAA19, AT4G23670, AT4G18280, SULTR2;1, AT3G24530, WLIM2a, MYB16, MYB25, AT3G16800, BXL2, DWF4, AT2G44670, AT1G10380, AT5G18970, AT5G49220, PGK1, AT5G03880,
AT5G10400, NUDT8, TIP2;2, ZIP6, AT1G05170, IAA5, UDG4, AT4G11410, ANNAT3, AT3G06770, ATTRX4, ENODL9, AT5G01200, KAT5, QS, MAT3, ACT3, AT1G20823, AT1G67410, FLA18, OMT1, CER3, CB5LP, AT4G02420, QUL1,
U1-70K, GK-1, AT2G41770, AT4G24350, AT1G11330, AT2G45590, PSK3, AT1G66190, AT3G57630, P1R3, ACS8, COPT2, bZIP6, AT5G53050, RGL1, AT2G41890, AOC4, PME44, AT1G28100, AT5G49555, SKU5, SARK, AGAL2, CLO4, AT5G27560,
LPPepsilon2, KCS9, HAT14, UGLYAH, DELTA-TIP, AT5G11420, EMB2083, GAUT1, BAM1, PPa4, ABIL1, FEI1, AT5G13400, AT1G67870, NS1, MYB4, ACA1, AT5G43870, AGP12, EDL1, TBL45, RAD52-2, AT1G30320, AT3G54910, ADC1,
ROP2, AT1G49750, AT4G32460, ATMAP65-6, AT1G70820, CAC1, GLX1, RTFL16, CDA1, PRF3, AT4G22280, PTAC16, FAR1, AT1G09200, AT1G30200, HTA13, OFP13, AT3G19400, FAH2, AT1G10900, AT5G57035, MIF1, AT5G15050, GDCH, AT4G26540,
GLN1;4
